One subsystem of OptFlux repository model iCyn731, a genome-scale metabolic model of an organism that the file does not name: 16 reactions and 12 genes.
The model file names no subsystems; reactions are grouped by the subsystem or pathway that their identifiers have in BiGG, VMH, KEGG or MetaCyc, so a group may be only a fragment of its pathway.

1. 2-Amino-4-hydroxy-6-(erythro-1,2,3-trihydroxypropyl), EC 4.2.3.12
   7,8-Dihydroneopterin 3'-triphosphate → H+ + Triphosphate + 6-Pyruvoyltetrahydropterin  (cytosol)
   Genes: Cyan7425_0432

2. 6-Lactoyl-5,6,7,8-tetrahydropterin:NADP+ 2'-oxidoreductase, EC 1.1.1.153
   H+ + NADPH + 6-Pyruvoyltetrahydropterin → NADP + 6-Lactoyl-5,6,7,8-tetrahydropterin  (cytosol)
   Genes: Cyan7425_0401

3. Tetrahydrobiopterin:NADP+ oxidoreductase, EC 1.1.1.153
   NADP + Tetrahydrobiopterin ⇌ H+ + NADPH + 6-Lactoyl-5,6,7,8-tetrahydropterin  (cytosol)
   Genes: Cyan7425_0401

4. 2-Amino-4-hydroxy-6-(erythro-1,2,3-trihydroxypropyl), EC 3.1.3.1
   3 H2O + 7,8-Dihydroneopterin 3'-triphosphate → 2 H+ + 3 Phosphate + Dihydroneopterin  (cytosol)
   Genes: Cyan7425_1644 and Cyan7425_1386

5. 2-Amino-4-hydroxy-6-(D-erythro-1,2,3-trihydroxypropyl)-7,8-, EC 4.1.2.25
   Dihydroneopterin → 6-hydroxymethyl dihydropterin + Glycolaldehyde  (cytosol)
   Genes: Cyan7425_1072

6. 2-Amino-4-hydroxy-6-hydroxymethyl-7,8-dihydropteridine:4-, EC 2.5.1.15
   ABEE + 6-hydroxymethyl dihydropterin → H2O + Dihydropteroate  (cytosol)
   Genes: Cyan7425_2076

7. 7,8-dihydropteroate:L-glutamate ligase (ADP-forming), EC 6.3.2.12
   L-Glutamate + ATP + Dihydropteroate → H+ + ADP + Phosphate + Dihydrofolate  (cytosol)
   Genes: Cyan7425_4359

8. ATP:2-amino-4-hydroxy-6-hydroxymethyl-7,8-dihydropteridine, EC 2.7.6.3
   ATP + 6-hydroxymethyl dihydropterin → AMP + 2-Amino-4-hydroxy-6-hydroxymethyl-7-8-dihydropteridinediphosphate  (cytosol)
   Genes: Cyan7425_0236

9. 2-Amino-4-hydroxy-6-hydroxymethyl-7,8-dihydropteridine-, EC 2.5.1.15
   ABEE + 2-Amino-4-hydroxy-6-hydroxymethyl-7-8-dihydropteridinediphosphate → PPi + Dihydropteroate  (cytosol)
   Genes: Cyan7425_2076

10. chorismate:L-glutamine aminotransferase, EC 2.6.1.85
   L-Glutamine + Chorismate → L-Glutamate + ADC  (cytosol)
   Genes: Cyan7425_4492 and Cyan7425_1230

11. Tetrahydrofolate:L-glutamate gamma-ligase (ADP-forming), EC 6.3.2.17
   L-Glutamate + ATP + Tetrahydrofolate → H+ + ADP + Phosphate + THF-L-glutamate  (cytosol)
   Genes: Cyan7425_4359

12. 4-amino-4-deoxychorismate pyruvate-lyase, EC 4.1.3.38
   ADC → Pyruvate + H+ + ABEE  (cytosol)

13. Dihydroneopterin triphosphate pyrophosphatase, EC 3.6.1.-
   H2O + 7,8-Dihydroneopterin 3'-triphosphate → PPi + Dihydroneopterin phosphate  (cytosol)
   Genes: Cyan7425_4690

14. Dihydroneopterin monophosphate dephosphorylase, EC 3.6.1.-
   H2O + Dihydroneopterin phosphate → H+ + Phosphate + Dihydroneopterin  (cytosol)
   Genes: Cyan7425_4690

15. NADPH:6,7-dihydropteridine oxidoreductase, EC 1.5.1.34
   H+ + NADPH + Dihydrobiopterin → NADP + Tetrahydrobiopterin  (cytosol)
   Genes: Cyan7425_4445

16. NADH:6,7-dihydropteridine oxidoreductase, EC 1.5.1.34
   NADH + H+ + Dihydrobiopterin → NAD + Tetrahydrobiopterin  (cytosol)
   Genes: Cyan7425_4445

Subsystem: Folate biosynthesis